Th-17 cell polarization from naïve CD4+ T cells and activation
Inflammatory Cytokine: IL-17A Signaling Pathway in Patients Present with COVID-19 and Current Treatment Strategy. Tewodros Shibabaw. J Inflamm Res. 2020;13:673-680. PMC7547786, F1

Th-17 cell polarization from naïve CD4+ T cells and activation. In response to SARS-CoV-2, antigen-presenting cells (APCs) such as dendritic cells as well as macrophages can present the fragments of the antigen to the naïve CD4+ T cells, and upon activation APCs release IL-6, TGF-β, and IL-23 polarizing cytokines. In turn, IL-6 binds with its receptor and through JAK-STAT3 causes polarization, maturation, and expansion of CD4+ T cells to Th17 cells with the expression of RORγt. In turn, the activated Th-17 cells produce inflammatory cytokines such as IL-17A, IL-17F, IL-21, and IL-22.

Candidate Homo sapiens genes, from OCR of the figure and alias matching: APC, JAK2, IL23R, STAT3, RORA, IL17A
